MNXR105636: Y+LAT2 Utilized transport

Reaction: L-alanine (MNXM1105732) [side 1] + L-valine (MNXM199) [side 2] + Na(+) (MNXM27) [side 1] = L-alanine (MNXM1105732) [side 2] + L-valine (MNXM199) [side 1] + Na(+) (MNXM27) [side 2]
Mass and charge balanced. Transport between compartments.
Compounds:
- L-alanine (MNXM1105732; chebi:57972), C3H7NO2, charge 0, SMILES C[C@H]([NH3+])C(=O)[O-]
- L-valine (MNXM199; chebi:57762), C5H11NO2, charge 0, SMILES CC(C)[C@H]([NH3+])C(=O)[O-]
- Na(+) (MNXM27; chebi:29101), Na, charge 1, SMILES [Na+]

The same reaction in each source database:
- BiGG r1698 (Y+LAT2 Utilized transport): L-Alanine [cytosol] + Sodium [cytosol] + L-Valine [extracellular] = L-Valine [cytosol] + L-Alanine [extracellular] + Sodium [extracellular]
- VMH r1698: Sodium [extracellular] + L-alanine [extracellular] + L-valine [cytosol] => Sodium [cytosol] + L-alanine [cytosol] + L-valine [extracellular]
